UDP- N -acetyl-α-D-mannosaminouronate biosynthesis (PWY-7335)

Organism: Pseudomonas aeruginosa PAO1
Source: PAMDB

Proteins:
UDP-N-acetylglucosamine 2-epimerase WbpI (wbpI, PA3148)

Metabolites:
UDP-N-acetyl-alpha-D-glucosamine; H2O; NAD+; UDP-N-acetyl-alpha-D-mannosamine; UDP-N-acetyl-alpha-D-mannosaminouronate; NADH; H+